Juvenile-onset dystonia
KEGG disease H01255
Also called: Dystonia-deafness syndrome 1
Category: Congenital malformation

Juvenile-onset dystonia, also known as Dystonia-deafness syndrome 1 (DDS1), is a rare progressive neurodegenerative disorder with a primarily dystonic phenotype of juvenile onset, caused by a mutation in one of the major forms of nonmuscle actin gene, ACTB, which is associated with a broad spectrum of developmental malformations and/or neurological abnormalities such as dystonia.

Genes:
- ACTB (actin beta)

Pathways:
- Thyroid hormone signaling pathway (hsa04919)
- Tight junction (hsa04530)
- Hippo signaling pathway (hsa04390)
- Focal adhesion (hsa04510)
- Regulation of actin cytoskeleton (hsa04810)
- Neutrophil extracellular trap formation (hsa04613)
- Cadherin signaling (hsa04519)

Networks:
- Cytoskeleton in muscle cells (nt06539)
- Cytoskeleton in neurons (nt06541)
- Cadherin signaling (nt06549)

Classification:
- Human diseases in ICD-11 classification > 08 Diseases of the nervous system > Movement disorders > 8A02  Dystonic disorders
- Pathway-based classification of diseases > Cellular processes > nt06549  Cadherin signaling
- Pathway-based classification of diseases > Cellular processes > nt06539  Cytoskeleton in muscle cells
- Pathway-based classification of diseases > Cellular processes > nt06541  Cytoskeleton in neurons

Cross-references:
- ICD-11: 8A02.0Y
- MeSH: C537704
- OMIM: 607371

References:
- Procaccio V et al. A mutation of beta -actin that alters depolymerization dynamics is associated with autosomal dominant developmental malformations, deafness, and dystonia. Am J Hum Genet 78:947-60 (2006) PMID:16685646 [description, gene]
- Gearing M et al. Aggregation of actin and cofilin in identical twins with juvenile-onset dystonia. Ann Neurol 52:465-76 (2002) PMID:12325076 [description, gene]
